1-aminocyclopentane-1,2,4-tricarboxylic acid
Rattus norvegicus, Comparative Toxicogenomics Database, MeSH C409063

1-aminocyclopentane-1,2,4-tricarboxylic acid results in increased expression of mRNA:
- Pdyn (PMID 17224239)

Interactions in context:
- [1-aminocyclopentane-1,2,4-tricarboxylic acid co-treated with Haloperidol] results in increased expression of PDYN mRNA (PMID 17224239)
- 1-aminocyclopentane-1,2,4-tricarboxylic acid inhibits the reaction [Haloperidol results in increased expression of PENK mRNA] (PMID 17224239)
